Organism: Homo sapiens
Source: CORUM
Cell line: in vitro
Purification: x-ray crystallography
Reference: PMID 11960989

Subunits (1):
- PKLR (pyruvate kinase L/R): Pyruvate kinase PKLR; 4 copies

Complex: PKRL homotetramer
Four pyruvate kinase (PK) isozymes have been identified in mammals. The M1 (muscle) and M2 (fetal) proteins are generated through alternative splicing of a common mRNA transcript. M2 PK exhibits allosteric activation by fructose 1,6-bisphosphate (FBP) and phosphoenolpyruvate (PEP), whereas the M1 isozyme is unique in displaying hyperbolic kinetics, a characteristic not observed in other PK variants. The remaining two mammalian PK isozymes, the liver and erythrocyte forms, are encoded by the PKLR gene via tissue-specific utilization of alternative promoters. Both the erythrocyte and liver isozymes are similarly activated by PEP and FBP.
Synonyms: Pyruvate kinase PKLR homotetramer
Functions: glycolytic process; pyruvate biosynthetic process
